Organism: Arabidopsis thaliana
Source: PlantGSEA

Genes (9):
AT5G64550, MIR394b, AT3G48460, AT5G09670, AT4G20430, AT1G01320, AT5G20580, LCR, AT4G24860

Set: BREAKFIELD_PREDICTED_ATH-MIR394B
Predicted targets of ath-miR394b according to Breakfield et al., Genome Research 2011.
Collection: other
